MNXR166569: reaction in the MetaNetX namespace

Reaction: nitrite + a menaquinone + H2O = a menaquinol + nitrate
Not balanced or not checked.
Compounds:
- nitrite (MNXM107; chebi:16301), NO2, charge -1, SMILES O=N[O-]
- a menaquinone (MNXM1088960; rheaP:9537)
- H2O (WATER; mnx:WATER), H2O, charge 0, SMILES [H]O[H]
- a menaquinol (MNXM1088961; rheaP:9539)
- nitrate (MNXM732398; chebi:17632), NO3, charge -1, SMILES O=[N+]([O-])[O-]

The same reaction in each source database:
- Rhea 29127: a menaquinol + nitrate = a menaquinone + nitrite + H2O
